Sugar consumption, metabolic disease and obesity: The state of the controversy
Sugar consumption, metabolic disease and obesity: The state of the controversy. Kimber L. Stanhope. Crit Rev Clin Lab Sci. ;53(1):52-67. PMC4822166, Figure 2

The initial phosphorylation of dietary fructose in the liver is largely catalyzed by fructokinase C (a), which is not regulated by hepatic energy status. This results in unregulated fructose uptake and metabolism by the liver. The excess substrate leads to increased de novo lipogenesis (DNL)(b). DNL increases the intra-hepatic lipid supply directly, via synthesis of fatty acids (c), and indirectly, by inhibiting fatty acid oxidation (d). Increased levels of intra-hepatic lipid content promote very low density lipoprotein (VLDL) production and secretion (e). This leads to increased levels of circulating TG and low density lipoprotein cholesterol (dyslipidemia (f)), risk factors for cardiovascular disease (CVD) (g). Increased levels of hepatic lipids may also promote hepatic insulin resistance by increasing levels of diacylglycerol, which may activate novel protein kinase C (nPKC) and lead to serine phosphorylation (serine P) of the insulin receptor and insulin receptor substrate 1 (IRS-1) and impaired insulin action (h). Due to selective insulin resistance, DNL is even more strongly activated in the insulin resistant liver DNL (i), which has the potential to generate a vicious cycle (circular arrows). This cycle would be expected to further exacerbate VLDL production and secretion via increased intra-hepatic lipid supply. Hepatic insulin resistance also exacerbates VLDL production/secretion (j) by increasing apolipoprotein (apo)B availability and apoCIII synthesis, and by up-regulating microsomal triglyceride-transfer protein expression (MTP). This exacerbates and sustains exposure to circulating TG, leading to muscle lipid accumulation (k), impaired insulin signaling, and whole body insulin resistance (l). The fructokinase-catalyzed phosphorylation of fructose to fructose-1-phosphate, which results in conversion of adenosine triphosphate (ATP) to adenosine monophosphate (AMP) and a depletion of inorganic phosphate, leads to uric acid production via the purine degradation pathway (m). High levels of uric acid are associated and may contribute to increased risk for development of fatty liver (n), CVD (o), and metabolic syndrome. Fructose exposure in the intestine (p) and liver (q), and fructose-induced increases of visceral adipose (r) may promote inflammatory responses that further promote liver lipid accumulation (s) and/or impair hepatic insulin signaling (t).

Automatic matches of the figure's words to Homo sapiens gene names (unchecked): DNASE2, APOB, MTTP
